SBML model, repository sybila/bn-ck-analysis: Cell Cycle Transcription by Coupled CDK and Network Oscillators

Publication: PMID 18463633

A significant fraction of the Saccharomyces cerevisiae genome is transcribed periodically during the cell division cycle, indicating that properly timed gene expression is important for regulating cell-cycle events. Genomic analyses of the localization and expression dynamics of transcription factors suggest that a network of sequentially expressed transcription factors could control the temporal programme of transcription during the cell cycle3. However, directed studies interrogating small numbers of genes indicate that their periodic transcription is governed by the activity of cyclin-dependent kinases (CDKs)4. To determine the extent to which the global cell-cycle transcription programme is controlled by cyclin–CDK complexes, we examined genome-wide transcription dynamics in budding yeast mutant cells that do not express S-phase and mitotic cyclins. Here we show that a significant fraction of periodic genes are aberrantly expressed in the cyclin mutant. Although cells lacking cyclins are blocked at the G1/S border, nearly 70% of periodic genes continued to be expressed periodically and on schedule. Our findings reveal that although CDKs have a function in the regulation of cell-cycle transcription, they are not solely responsible for establishing the global periodic transcription programme. We propose that periodic transcription is an emergent property of a transcription factor network that can function as a cell-cycle oscillator independently of, and in tandem with, the CDK oscillator.

Compartments: cytosol

Species
- SFF: symbol S_1; initial 0; levels 0-1. Represents the yeast cell cycle transcription factor: Swi Five Factor [1]. Transcript factor complex including: Fkh2 and Ndd1 [2] Nuclear division defective protein 1 Uniprot AccessionID: Q08887 Fork head protein homolog 2 UniProt AccessionID: P4
- SWI5: symbol S_2; initial 0; levels 0-1. Transcriptional factor SWI5 (Saccharomyces cerevisiae) UniProt ID: P08153
- SBF: symbol S_3; initial 0; levels 0-1. SBF is a heterodimer of Swi4 and Swi6. Regulatory protein SWI4 (Saccharomyces cerevisiae),
- CLN3: symbol S_4; initial 0; levels 0-1. G1/S-specific cyclin CLN3 (Saccharomyces cerevisiae)
- ACE2: symbol S_5; initial 0; levels 0-1. AngiotensinI-converting enzyme 2 (ACE 2)
- MBF: symbol S_6; initial 0; levels 0-1. MBF is a heterodimer of Mbpl and Swi6 [1]: Transcription factor MBP1 (Saccharomyces cerevisiae
- YHP1: symbol S_7; initial 0; levels 0-1. Homeobox protein Yhp1p [
- YOX1: symbol S_8; initial 0; levels 0-1. Homeobox protein YOX1 UniProt ID: P34161 Gene Name: YOX1 Gene ID: 854981
- HCM1: symbol S_9; initial 0; levels 0-1. Forkhead transcription factor HCM1

Logical rules
- SFF: level 1 if S_3 = 1 and S_9 = 1; otherwise 0
   inputs: HCM1 (activates), SBF (activates)
   HCM1 activates SFF [1]. SBF activates SFF [1].
- SWI5: level 1 if S_1 = 1; otherwise 0
   inputs: SFF (activates)
   SFF activates SWI5 [1].
- SBF: level 1 if S_4 = 1 and not (S_7 = 1 or S_8 = 1) or S_6 = 1 and not (S_7 = 1 or S_8 = 1); otherwise 0
   inputs: YOX1 (inhibits), CLN3 (activates), YHP1 (inhibits), MBF (activates)
   MBF activates SBF [1]. CLN3 activates SBF [1, 2, 3]. YHP1 inhibits SBF [1].
- CLN3: level 1 if S_2 = 1 and S_5 = 1 and not (S_7 = 1 or S_8 = 1); otherwise 0
   inputs: YOX1 (inhibits), YHP1 (inhibits), SWI5 (activates), ACE2 (activates)
   ACE2 activates CLN3 [1, 2]. SWI5 activates CLN3 [1, 3]. YHP1 inhibits CLN3
- ACE2: level 1 if S_1 = 1; otherwise 0
   inputs: SFF (activates)
   SFF activates ACE2 [1]
- MBF: level 1 if S_4 = 1; otherwise 0
   inputs: CLN3 (activates)
   MBF is positively regulated by CLN3 [1, 2, 3].
- YHP1: level 1 if S_6 = 1 or S_3 = 1; otherwise 0
   inputs: SBF (activates), MBF (activates)
   SBF activates YHP1 [1]. MBF activates YHP1 [1, 2, 3, 4, 5].
- YOX1: level 1 if S_6 = 1 and S_3 = 1; otherwise 0
   inputs: SBF (activates), MBF (activates)
   MBF activates YOX1 [1, 2, 3, 4, 5]. SBF activates YOX1 [1].
- HCM1: level 1 if S_6 = 1 and S_3 = 1; otherwise 0
   inputs: SBF (activates), MBF (activates)
   MBF activates HCM1 [1]. SBF activates HCM1 [1]